Organism: Homo sapiens
Source: OmniPath curated transcription factor targets

Targets, with the resources that list them (110):
- ACIN1 (apoptotic chromatin condensation inducer 1): ENCODE-proximal
- SRP54 (signal recognition particle 54): ENCODE-proximal
- ZNF426 (zinc finger protein 426): DoRothEA, ENCODE-proximal, ReMap
- CDKN2A (cyclin dependent kinase inhibitor 2A): CollecTRI, DoRothEA, HTRI, HTRIdb; PMID 19340300
- ZEB2 (zinc finger E-box binding homeobox 2): ENCODE-proximal
- NLE1 (notchless homolog 1): ENCODE-proximal
- PPP2R3C (protein phosphatase 2 regulatory subunit B''gamma): ENCODE-proximal
- PPIL2 (peptidylprolyl isomerase like 2): ENCODE-proximal
- IGLL5 (immunoglobulin lambda like polypeptide 5): ENCODE-proximal
- HECTD1 (HECT domain E3 ubiquitin protein ligase 1): ENCODE-proximal
- SERPIND1 (serpin family D member 1): ENCODE-proximal
- FANK1 (fibronectin type III and ankyrin repeat domains 1): ENCODE-proximal
- BAGE3 (BAGE family member 3): ENCODE-proximal
- AP4S1 (adaptor related protein complex 4 subunit sigma 1): ENCODE-proximal
- DAD1 (defender against cell death 1): ENCODE-proximal
- PRORP (protein only RNase P catalytic subunit): ENCODE-proximal
- DHRS2 (dehydrogenase/reductase 2): ENCODE-proximal
- GNAZ (G protein subunit alpha z): ENCODE-proximal
- ROMO1 (reactive oxygen species modulator 1): ENCODE-proximal
- SEC22B (SEC22 homolog B, vesicle trafficking protein): ENCODE-proximal
- TRAPPC6B (trafficking protein particle complex subunit 6B): ENCODE-proximal
- LINC00596 (long independently transcribed non-coding RNA 596): ENCODE-proximal
- RALGAPA1 (Ral GTPase activating protein catalytic subunit alpha 1): ENCODE-proximal
- MAPK1 (mitogen-activated protein kinase 1): ENCODE-proximal
- YDJC (YdjC chitooligosaccharide deacetylase homolog): ENCODE-proximal
- PSME1 (proteasome activator subunit 1): ENCODE-proximal
- MGME1 (mitochondrial genome maintenance exonuclease 1): ENCODE-proximal
- BAGE2 (BAGE family member 2 (pseudogene)): ENCODE-proximal
- ZNF280B (zinc finger protein 280B): ENCODE-proximal
- G2E3 (G2/M-phase specific E3 ubiquitin protein ligase): ENCODE-proximal
- QRFP (pyroglutamylated RFamide peptide): ENCODE-proximal
- MBIP (MAP3K12 binding inhibitory protein 1): ENCODE-proximal
- CFL2 (cofilin 2): ENCODE-proximal
- CPNE1 (copine 1): ENCODE-proximal
- DHRS1 (dehydrogenase/reductase 1): ENCODE-proximal
- FBXO33 (F-box protein 33): ENCODE-proximal
- ZNF280A (zinc finger protein 280A): ENCODE-proximal
- OXA1L (OXA1L mitochondrial inner membrane insertase): ENCODE-proximal
- SCAF11 (SR-related CTD associated factor 11): ENCODE-proximal
- UNC45B (unc-45 myosin chaperone B): ENCODE-proximal
- PNN (pinin, desmosome associated protein): ENCODE-proximal
- TRIM48 (tripartite motif containing 48): ENCODE-proximal
- AIF1L (allograft inflammatory factor 1 like): ENCODE-proximal
- BAGE4 (BAGE family member 4): ENCODE-proximal
- DTD2 (D-aminoacyl-tRNA deacylase 2): ENCODE-proximal
- PDE4DIP (phosphodiesterase 4D interacting protein): ENCODE-proximal
- ZNFX1 (zinc finger NFX1-type containing 1): ENCODE-proximal
- NUP214 (nucleoporin 214): ENCODE-proximal
- CCDC116 (coiled-coil domain containing 116): ENCODE-proximal
- ZNF514 (zinc finger protein 514): ENCODE-proximal
- ZNF572 (zinc finger protein 572): DoRothEA, ENCODE-proximal, ReMap
- NUBPL (NUBP iron-sulfur cluster assembly factor, mitochondrial): ENCODE-proximal
- COCH (cochlin): ENCODE-proximal
- RBM39 (RNA binding motif protein 39): ENCODE-proximal
- TINF2 (TERF1 interacting nuclear factor 2): ENCODE-proximal
- BRMS1L (BRMS1 like transcriptional repressor): ENCODE-proximal
- ZNF502 (zinc finger protein 502): ENCODE-proximal
- NBPF1 (NBPF member 1): ENCODE-proximal
- ZNF718 (zinc finger protein 718): ENCODE-proximal
- SEC23A (SEC23 homolog A, COPII component): ENCODE-proximal
- ZNF501 (zinc finger protein 501): DoRothEA, ENCODE-proximal, ReMap
- ZNF177 (zinc finger protein 177): DoRothEA, ENCODE-proximal, ReMap
- PMF1 (polyamine modulated factor 1): ENCODE-proximal
- ZNF300 (zinc finger protein 300): DoRothEA, ENCODE-proximal, ReMap
- ZNF699 (zinc finger protein 699): ENCODE-proximal
- NEDD8 (NEDD8 ubiquitin like modifier): ENCODE-proximal
- GMPR2 (guanosine monophosphate reductase 2): ENCODE-proximal
- ZNF454 (zinc finger protein 454): ENCODE-proximal
- RSPH14 (radial spoke head 14 homolog): ENCODE-proximal
- HEATR5A (HEAT repeat containing 5A): ENCODE-proximal
- SCFD1 (sec1 family domain containing 1): ENCODE-proximal
- YPEL1 (yippee like 1): ENCODE-proximal
- C19orf18 (chromosome 19 open reading frame 18): DoRothEA, ENCODE-proximal, ReMap
- FIBCD1 (fibrinogen C domain containing 1): ENCODE-proximal
- RPL12 (ribosomal protein L12): ENCODE-proximal
- LRSAM1 (leucine rich repeat and sterile alpha motif containing 1): ENCODE-proximal
- RAB36 (RAB36, member RAS oncogene family): ENCODE-proximal
- STRN3 (striatin 3): ENCODE-proximal
- ARHGAP5-AS1 (ARHGAP5 antisense RNA 1 (head to head)): ENCODE-proximal
- CBFA2T2 (CBFA2/RUNX1 partner transcriptional co-repressor 2): ENCODE-proximal
- ANKRD30BL (ankyrin repeat domain 30B like): ENCODE-proximal
- ABL1 (ABL proto-oncogene 1, non-receptor tyrosine kinase): ENCODE-proximal
- BAZ1A (bromodomain adjacent to zinc finger domain 1A): ENCODE-proximal
- SPTLC3 (serine palmitoyltransferase long chain base subunit 3): ENCODE-proximal
- MIA2 (MIA SH3 domain ER export factor 2): ENCODE-proximal
- LPAR5 (lysophosphatidic acid receptor 5): ENCODE-proximal
- STXBP6 (syntaxin binding protein 6): ENCODE-proximal
- AJUBA (ajuba LIM protein): ENCODE-proximal
- PTP4A1 (protein tyrosine phosphatase 4A1): ENCODE-proximal
- PGBD3 (piggyBac transposable element derived 3): ENCODE-proximal
- NFS1 (NFS1 cysteine desulfurase): ENCODE-proximal
- EMC9 (ER membrane protein complex subunit 9): ENCODE-proximal
- BAGE5 (BAGE family member 5): ENCODE-proximal
- ZSCAN18 (zinc finger and SCAN domain containing 18): ARACNe-GTEx, DoRothEA, ENCODE-proximal, ReMap
- ZNF595 (zinc finger protein 595): ENCODE-proximal
- PSMA6 (proteasome 20S subunit alpha 6): ENCODE-proximal
- ACRBP (acrosin binding protein): DoRothEA, ENCODE-proximal, ReMap
- C14orf119 (chromosome 14 open reading frame 119): ENCODE-proximal
- BCR (BCR activator of RhoGEF and GTPase): DoRothEA, ENCODE-proximal, ReMap
- ZNF555 (zinc finger protein 555): DoRothEA, ENCODE-proximal, ReMap
- TOP3B (DNA topoisomerase III beta): ENCODE-proximal
- SDF2L1 (stromal cell derived factor 2 like 1): ENCODE-proximal
- FAM177A1 (family with sequence similarity 177 member A1): ENCODE-proximal
- LAMC3 (laminin subunit gamma 3): ENCODE-proximal
- SNX5 (sorting nexin 5): ENCODE-proximal
- NOP9 (NOP9 nucleolar protein): ENCODE-proximal
- ARHGAP5 (Rho GTPase activating protein 5): ENCODE-proximal
- BAGE (B melanoma antigen): ENCODE-proximal
- GEMIN2 (gem nuclear organelle associated protein 2): ENCODE-proximal
- PRAME (PRAME nuclear receptor transcriptional regulator): ENCODE-proximal

Transcription factor: ZNF274 (zinc finger protein 274)
